Decreased, Ketogenesis leads to Accumulation, Fatty acid
Key event relationship 1660, AOP-Wiki
Upstream event: Decreased, Ketogenesis
Downstream event: Accumulation, Fatty acid

Part of:
- NR1I2 (Pregnane X Receptor, PXR)  activation leading to hepatic steatosis (AOP 60)